Possible Homo sapiens genes, matched automatically to the figure's text: CBS, CAT, DAO, RHOD, ETHE1, MB

Caption: The catabolism of H2S and the distribution of H2S synthase within the organism. A. The enzymatic pathway primarily utilizes L-cysteine as a substrate. Under the catalysis of two PLP-dependent enzymes, CBS and CSE, cysteine combines with serine to form cystathionine, which is followed by the production of cysteine, α-pyruvate, and H2S. 3-MST utilizes cysteine and the metabolite 3MP from CAT as substrates for the production of H2S. Non-enzymatic reaction pathways include: i, a small quantity of H2S is generated through the catalytic action of 3-MST utilizing DAO as a substrate, with the participation of glucose, glutathione, and polysulfide. The metabolism of H2S mainly occurs in mitochondria through oxidation reactions. With the catalysis of SQR, and PDO, sulfur atoms are transferred to R-SH and oxidized to SO32- and SO42-; ii, H2S produces methyl mercaptan and dimethyl sulfide through methylation reactions catalyzed by TSMT; iii, H2S decomposes by binding to methemoglobin to form sulfur-containing hemoglobin. B. The expression of H2S synthase exhibits a distinct pattern of distribution across different tissues. CBS is highly expressed in the nervous system. CSE is primarily distributed in the cardiovascular system, including the aorta, pulmonary artery, caudal artery, and portal vein. The kidneys express both CBS and CSE. Additionally, 3-MST and CAT are mainly expressed in the central nervous system, including glial cells. And the expression of these three enzymes is negatively regulated with aging. PLP, pyridoxal-5′-phosphate; 3MP, 3-mercaptopyruvate; CAT, cysteine aminotransferase; DAO, D-amino acid oxidase; SQR, sulfide-quinone oxidoreductase; PDO, persulfide dioxygenase; R-SH, thiol, SO32-, sulfite; SO42-, sulfate; TSMT, thiol-S-thiomethyl transferase
Paper: S-sulfhydration: Novel insights into the antioxidant and antiinflammation in age-related diseases. Fei Liu, et al. J Adv Res. 2026 Mar;81(NA). PMC12957852, F1
Pathway figure: Catabolism of H2S and the distribution of H2S synthase within the organism
